Pathway: AMP biosynthesis via de novo pathway
Organism: Petrotoga mobilis (strain DSM 10674 / SJ95)

Class: Purine metabolism

Sub-pathway: AMP from IMP
Step 1 of 2: Adenylosuccinate synthetase, gene purA (Pmob_1365), UniProt A9BHV4, EC 6.3.4.4
  IMP + L-aspartate + GTP = N(6)-(1,2-dicarboxyethyl)-AMP + GDP + phosphate + 2 H(+) [RHEA:15753]
  Cofactors: Mg(2+)
  Location: Cytoplasm
  Function: Plays an important role in the de novo pathway of purine nucleotide biosynthesis. Catalyzes the first committed step in the biosynthesis of AMP from IMP.
  Evidence for the pathway: by sequence model
